MCEE (Homo sapiens): relations recorded in Recon X
Pathway Commons derived these pairs by rule from the database's reactions. Any PMIDs belong to those reactions, and may not test the pair.

MCEE catalyses a step that follows the step catalysed by MMUT [PMID 8990001, 11481338]; PCCA [PMID 3460076, 6765947, 8188292, 8434582, 11481338, 13752080 and 2 more]; PCCB [PMID 3460076, 6765947, 8188292, 8434582, 11481338, 13752080 and 2 more].
MCEE catalyses a step that precedes the step catalysed by MLYCD [PMID 11481338, 12123667, 12955715]; MMUT [PMID 1346616, 1670635, 1970180, 1977311, 2567699, 7909321 and 13 more].
MCEE controls consumption of (R)-methylmalonyl-CoA(5-) [PMID 11481338]; (S)-methylmalonyl-CoA(5-) [PMID 11481338].
MCEE controls production of (R)-methylmalonyl-CoA(5-) [PMID 11481338]; (S)-methylmalonyl-CoA(5-) [PMID 11481338].